Causal activity model. Organism: Homo sapiens.

1. thiamine diphosphokinase activity, enabled by TPK1 [direct assay: PMID 38547260]
   thiamine(1+) => thiamine(1+) diphosphate(3-) [PMID 38547260]
   part of: thiamine diphosphate biosynthetic process (part of regulation of pyruvate decarboxylation to acetyl-CoA) [PMID 38547260]
2. pyruvate dehydrogenase (acetyl-transferring) activity, enabled by PDHA1 [direct assay: PMID 19081061]
   occurs in: mitochondrion [GO_REF:0000024]
   part of: pyruvate decarboxylation to acetyl-CoA [PMID 19081061]
   small-molecule activator (+): thiamine(1+) diphosphate(3-)
3. pyruvate dehydrogenase (acetyl-transferring) activity, enabled by PDHB [direct assay: PMID 19081061]
   occurs in: mitochondrion [PMID 2295468]
   part of: pyruvate decarboxylation to acetyl-CoA [PMID 19081061]
   small-molecule activator (+): thiamine(1+) diphosphate(3-)

Gene products: PDHA1, PDHB, TPK1

Model: TPK1 provides cofactor for pyruvate dehydrogenase (Human)